Organism: Homo sapiens

Regulation collected from pathway and interaction resources:
1. SUMO1 (Small ubiquitin-related modifier 1) activates [this gene product] [HINT, HPRD-phos, Lit-BM-17, SPIKE; PMID 14527952, 17498654, 18348865]
2. CDK1 (Cyclin-dependent kinase 1) acts on [this gene product] [HPRD, PhosphoPoint, SPIKE; PMID 10497277, 16189514]
3. CDK2 (Cyclin-dependent kinase 2) inhibits [this gene product] [PhosphoSite, SIGNOR, SPIKE, iPTMnet; PMID 18246121]
4. EP300 (Histone acetyltransferase p300) activates [this gene product] [HPRD, SPIKE; PMID 15964811]
5. GSK3B (Glycogen synthase kinase-3 beta) activates [this gene product] [REACH, SIGNOR; PMID 25821988]
6. LMTK3 (Serine/threonine-protein kinase LMTK3) acts on [this gene product] [PhosphoPoint, SPIKE; PMID 16169070]
7. MAP3K3 (Mitogen-activated protein kinase kinase kinase 3) acts on [this gene product] [HPRD, PhosphoPoint, SPIKE; PMID 16169070]
8. Signalling regulators without a cited paper, each activates [this gene product]: MAPK8 [PhosphoNetworks, Wang]
9. AR (Androgen receptor) induces transcription of [this gene product] [DoRothEA-A, ExTRI, HTRIdb, IntAct, PAZAR, ReMap, DoRothEA confidence A; PMID 15334066, 16637071, 20610535]
10. FOXP3 (Forkhead box protein P3) regulates transcription of [this gene product] [HTRIdb; PMID 20554955]
11. KDM6A (Lysine-specific demethylase 6A) induces transcription of [this gene product] [SIGNOR; PMID 29736013]
12. Transcription factors without a cited paper, each regulates transcription of [this gene product]: ERG [IntAct, ReMap, DoRothEA confidence B]
13. Phosphorylation at Ser184 by GSK3B [REACH, SIGNOR; PMID 25821988]
14. Phosphorylation at Ser197 by CDK2 [PhosphoSite, SIGNOR; PMID 18246121]
15. Sumoylation at Lys242 by SUMO1 [HPRD; PMID 14527952]
16. Phosphorylation at Thr282 by CDK2 [PhosphoSite, SIGNOR; PMID 18246121]; GSK3B [REACH, SIGNOR; PMID 25821988]
17. Binding partners, no direction known: ACP5 [HPRD, SPIKE; PMID 16169070]; ANAPC5 [HPRD, SPIKE; PMID 16169070]; ATP7B [HPRD, Lit-BM-17; PMID 16676348]; BCL6 [HPRD, Lit-BM-17, SPIKE; PMID 11175338]; BMI1 [HINT, HPRD, SPIKE; PMID 12408802, 19451220, 16189514]; CCDC85B [HPRD, SPIKE; PMID 16189514]; CD81 [HPRD, SPIKE; PMID 16169070]; CEP70 [HPRD, HuRI, IntAct, SPIKE; PMID 16189514, 32296183]; CEP72 [HPRD, SPIKE; PMID 16189514]; CIDEA [HPRD, SPIKE; PMID 16169070]; COG6 [HuRI, IntAct; PMID 27107012, 32296183]; COQ6 [HPRD, SPIKE; PMID 16169070]; DLST [HPRD, SPIKE; PMID 16169070]; DNAAF5 [HPRD, SPIKE; PMID 16169070]; DPM1 [HPRD, SPIKE; PMID 16169070]; EEF1A1 [HPRD, Lit-BM-17, SPIKE; PMID 16828757, 17145710]; EIF2S2 [HPRD, SPIKE; PMID 16169070]; ENOX1 [HPRD, SPIKE; PMID 16189514]; ESR1 [HPRD, SPIKE; PMID 14521715]; FCHO1 [HPRD, SPIKE; PMID 16169070]; FHL2 [HPRD, Lit-BM-17, SPIKE; PMID 12145280, 16713569]; GATA1 [HPRD, SPIKE; PMID 12242665, 16189514]; GATA2 [HPRD, SPIKE; PMID 11964310, 16189514]; GCSH [HPRD, SPIKE; PMID 16169070]; GSTM4 [HPRD, SPIKE; PMID 16169070]; HBEGF [BioGRID, HINT, HPRD, Lit-BM-17; PMID 15219838, 14597771]; HDAC1 [HINT, HPRD, InnateDB, IntAct, SPIKE; PMID 15467736, 16024608, 19523849, 23898169, 29997244, 37398436, 9486654, 9627120, 9765306, 32814053, 16189514]; HDAC4 [HINT, HPRD; PMID 11929873, 15467736]; HDAC5 [HINT, HPRD; PMID 11929873, 15467736]; HDAC6 [HPRD, SPIKE; PMID 15467736, 16189514]
18. Binding partners, no direction known: HDAC7 [HPRD, SPIKE; PMID 11929873, 16189514]; ICAM3 [HPRD, SPIKE; PMID 16169070]; IL6 [HPRD, Lit-BM-17, SPIKE; PMID 16169070, 25241761]; KRT40 [HINT, HuRI, IntAct; PMID 26871637, 25416956, 32296183]; KRTAP4-12 [HPRD, SPIKE; PMID 16189514, 16713569]; LAMTOR5 [HPRD, HuRI, IntAct, Lit-BM-17, SPIKE; PMID 16169070, 23414517, 25416956, 32296183]; LDOC1 [HPRD, HuRI, IntAct, SPIKE; PMID 16189514, 32296183]; LSM2 [HPRD, SPIKE; PMID 16169070]; LYAR [HPRD, SPIKE; PMID 16169070]; MAGEA11 [HPRD, SPIKE; PMID 16189514]; MCUB [HPRD, SPIKE; PMID 16169070]; NCOR1 [HINT, HPRD, SPIKE; PMID 11865059, 16024608, 9531570, 16713569]; NCOR2 [DIP, HINT, HPRD, Lit-BM-17; PMID 9824158, 14982881, 16024608, 9256429, 9765306, 11865059, 24821727]; NR3C1 [HPRD, SPIKE; PMID 14521715, 16189514]; PAFAH1B3 [HPRD, SPIKE; PMID 16169070]; PGAM5 [HPRD, SPIKE; PMID 16169070]; PLSCR1 [HPRD, SPIKE; PMID 16189514, 16713569]; PMAIP1 [HPRD, SPIKE; PMID 16169070]; PML [HINT, HPRD, InnateDB, IntAct, Lit-BM-17, SPIKE; PMID 19523849, 9294197, 11175338, 16189514]; PNRC2 [HPRD, SPIKE; PMID 16169070]; PSMD11 [HPRD, SPIKE; PMID 16169070]; PSMD2 [HPRD, SPIKE; PMID 16169070]; QTRT1 [HPRD, SPIKE; PMID 16169070]; RAB27A [HPRD, SPIKE; PMID 16169070]; RARA [HPRD, Lit-BM-17, SPIKE; PMID 14521715, 16713569]; RB1 [HINT, HPRD; PMID 15949438, 18504436]; RUNX1T1 [BioGRID, HINT, HPRD, Lit-BM-17, SPIKE; PMID 11090081, 10688654, 25241761, 16713569]; RXRA [HPRD, SPIKE; PMID 8622986, 16189514]; SIN3A [HINT, HPRD, Lit-BM-17; PMID 11719366, 9486654, 9627120, 9765306, 24821727]; SIN3B [HPRD, Lit-BM-17, SPIKE; PMID 9627120]
19. Binding partners, no direction known: SMAD3 [HPRD, SPIKE; PMID 15231748, 16189514]; SP1 [HINT, HPRD, MPPI; PMID 9819401, 12004059]; SPOP [HPRD, SPIKE; PMID 16189514]; TAB2 [InnateDB, Lit-BM-17; PMID 21988832]; TERF1 [HPRD, SPIKE; PMID 16169070]; THNSL2 [HPRD, SPIKE; PMID 16169070]; TOLLIP [HPRD, SPIKE; PMID 16169070, 16713569]; TRAF1 [HuRI, IntAct; PMID 27107012, 32296183]; TRAF2 [HPRD, HuRI, IntAct, SPIKE; PMID 16189514, 25241761, 32296183, 16713569]; TRIM27 [HPRD, IntAct, SPIKE; PMID 16189514, 27107012, 16713569]; TRIM54 [HuRI, IntAct; PMID 25416956, 32296183]; TXNIP [HPRD, SPIKE; PMID 12821938]; UBE2I [HINT, Lit-BM-17; PMID 14527952, 17498654]; VTA1 [HPRD, HuRI, IntAct, SPIKE; PMID 16189514, 32296183]; WDR33 [HPRD, SPIKE; PMID 16169070]; YJU2B [HPRD, SPIKE; PMID 16169070]; [this gene product] [BioGRID, HINT, HPRD, HuRI, IntAct, Lit-BM-17; PMID 10537309, 8622986, 9770450, 11865059, 11929873, 26121690, 9294197, 25416956, 27107012, 32296183, 16024608]; ZBTB32 [HPRD, Lit-BM-17, SPIKE; PMID 10572087]; ZNF24 [HPRD, SPIKE; PMID 16169070]

Intercellular roles and location: intracellular
SIGNOR pathways: Acute Myeloid Leukemia

Target: ZBTB16
Identifier: Q05516
Protein name: Zinc finger and BTB domain-containing protein 16